SalusinB mediates tubular cell apoptosis in acute kidney injury: Involvement of the PKC/ROS signaling pathway
Salusin-β mediates tubular cell apoptosis in acute kidney injury: Involvement of the PKC/ROS signaling pathway. Qing-Bo Lu, et al. Redox Biol. 2020 Feb;30:101411. PMC6939056, GA1

Figure.

Text mining of the figure suggests these Homo sapiens genes: IRF6, PRKCA, PRKCE, PRKCG, PRKCH, PRKCQ, PRKCB, PRKCD, PRKCI, PRKCZ, PRKD3, RAC1, TP53
